EPHA2 forward signaling

Organism: Homo sapiens
Source: NCI-Nature Pathway Interaction Database epha2_fwdpathway

Outcomes:
- substrate adhesion-dependent cell spreading: positive regulators: p130 CAS (BCAR1) {active, O4'-phospho-L-tyrosine}
- substrate adhesion-dependent cell spreading: positive regulators: RhoA/GTP {active}
- substrate adhesion-dependent cell spreading: negative regulators: PAK1 {inactive}
- substrate adhesion-dependent cell spreading: positive regulators: FAK (PTK2) {active, O4'-phospho-L-tyrosine at 577}
- MAPKKK cascade: positive regulators: Ephrin A1/EPHA2/p52 SHC/GRB2 {active}
- endothelial cell migration: positive regulators: RAC1/GTP {active, form 1}
- endocytosis: positive regulators: RAC1/GTP {active, form 1}
- cell adhesion mediated by integrin: negative regulators: FAK (PTK2) {inactive}
- cell-cell adhesion: negative regulators: RhoA/GTP {active}
- cell-cell adhesion: negative regulators: Ephrin A1/EPHA2/Src {active}
- proteasomal ubiquitin-dependent protein catabolic process: positive regulators: Cbl {O4'-phospho-L-tyrosine}
- neuron projection morphogenesis: positive regulators: RAC1/GTP {active, form 1}
- angiogenesis: positive regulators: Ephrin A1/EPHA2/VAV2-VAV3 {active}

Steps (the source gives no order; links and order are inferred where one step's product is used by another):

Step 1. Complex assembly
Ephrin A1 (EFNA1) + EPHA2 -> Ephrin A1/EPHA2
Compartment: integral to membrane
Positive regulators: the process cell-cell signaling
Where:
  Ephrin A1/EPHA2 = complex of Ephrin A1 (EFNA1), EPHA2
References, PMID: 8755474
Followed by: step 2

Step 2. Complex assembly
2 Ephrin A1/EPHA2 -> Ephrin A1/EPHA2 {active, form 2}
Compartment: integral to membrane
Where:
  Ephrin A1/EPHA2 {active, form 2} = complex of 2 Ephrin A1 (EFNA1), 2 EPHA2 {O4'-phospho-L-tyrosine at 588, O4'-phospho-L-tyrosine at 594, O4'-phospho-L-tyrosine at 735}
References, PMID: 18387945
Followed by: step 6, step 9, step 13, step 19, step 14, step 7, step 21, step 15, step 22, step 17, step 3

Step 3. Complex assembly
PI3K {form 2} + Ephrin A1/EPHA2 {active, form 2} [integral to membrane] -> Ephrin A1/EPHA2/PI3K {active} [integral to membrane]
Where:
  PI3K {form 2} = complex of P110-alpha (PIK3CA), PIK3R1
  Ephrin A1/EPHA2/PI3K {active} = complex of 2 Ephrin A1 (EFNA1), PIK3R1, 2 EPHA2 {O4'-phospho-L-tyrosine at 588, O4'-phospho-L-tyrosine at 594, O4'-phospho-L-tyrosine at 735}, P110-alpha (PIK3CA)
References, PMID: 7982920, 18387945
Followed by: step 4

Step 4.
PI-4-5-P2 -> PI-3-4-5-P3
Compartment: plasma membrane
Enzyme or catalyst: Ephrin A1/EPHA2/PI3K {active} [integral to membrane]
References, PMID: 7982920
Followed by: step 11, step 5

Step 5.
PI-3-4-5-P3 -> PI-3-4-P2
Compartment: plasma membrane
Enzyme or catalyst: SHIP2 (INPPL1) {active}
References, PMID: 17135240

Step 6. Complex assembly
Tiam1 [cytoplasm] + Ephrin A1/EPHA2 {active, form 2} [integral to membrane] -> Ephrin A1/EPHA2/Tiam1 {active} [integral to membrane]
Where:
  Ephrin A1/EPHA2/Tiam1 {active} = complex of 2 Ephrin A1 (EFNA1), Tiam1 {O4'-phospho-L-tyrosine}, 2 EPHA2 {O4'-phospho-L-tyrosine at 588, O4'-phospho-L-tyrosine at 594, O4'-phospho-L-tyrosine at 735}
References, PMID: 14988728
Followed by: step 10

Step 7. Complex assembly
Ephrin A1/EPHA2 {active, form 2} [integral to membrane] + VAV2-VAV3 -> Ephrin A1/EPHA2/VAV2-VAV3 {active} [integral to membrane]
Where:
  VAV2-VAV3 = any of VAV2, Vav3
  Ephrin A1/EPHA2/VAV2-VAV3 {active} = complex of 2 Ephrin A1 (EFNA1), 2 EPHA2 {O4'-phospho-L-tyrosine at 588, O4'-phospho-L-tyrosine at 594, O4'-phospho-L-tyrosine at 735}, VAV2-VAV3
References, PMID: 18387945, 16782872
Followed by: step 8, angiogenesis

Step 8.
RAC1/GDP {inactive, form 1} + GTP -> GDP + RAC1/GTP {active, form 1}
Enzyme or catalyst: Ephrin A1/EPHA2/VAV2-VAV3 {active} [integral to membrane]
Where:
  RAC1/GDP {inactive, form 1} = complex of Rac1, GDP
  RAC1/GTP {active, form 1} = complex of Rac1, GTP
References, PMID: 18387945, 16782872
Followed by: step 9, step 12, neuron projection morphogenesis, substrate adhesion-dependent cell spreading, cell-cell adhesion, endothelial cell migration, endocytosis

Step 9.
GDP + RAC1/GTP {active, form 1} -> RAC1/GDP {inactive, form 1} + GTP
Enzyme or catalyst: S1P | Ephrin A1/EPHA2 {active, form 2} [integral to membrane]
References, PMID: 12615978
Followed by: step 10, step 12, step 11, step 8

Step 10.
RAC1/GDP {inactive, form 1} + GTP -> GDP + RAC1/GTP {active, form 1}
Enzyme or catalyst: Ephrin A1/EPHA2/Tiam1 {active} [integral to membrane]
References, PMID: 14988728
Followed by: step 9, step 12, neuron projection morphogenesis, substrate adhesion-dependent cell spreading, cell-cell adhesion, endothelial cell migration, endocytosis

Step 11.
RAC1/GDP {inactive, form 1} + GTP -> GDP + RAC1/GTP {active, form 1}
Enzyme or catalyst: PI-3-4-5-P3 [plasma membrane]
References, PMID: 17135240, 15054110
Followed by: step 9, step 12, neuron projection morphogenesis, substrate adhesion-dependent cell spreading, cell-cell adhesion, endothelial cell migration, endocytosis

Step 12.
PAK1 {inactive} -> PAK1 {O4'-phospho-L-tyrosine}
Compartment: cytoplasm
Enzyme or catalyst: RAC1/GTP {active, form 1}
Negative regulators: RAC1/GDP {inactive, form 1}
References, PMID: 12615978

Step 13. Transport with reaction
FAK (PTK2) {active, O4'-phospho-L-tyrosine} [focal adhesion] -> FAK (PTK2) {inactive} [cytoplasm]
Enzyme or catalyst: Ephrin A1/EPHA2 {active, form 2} [integral to membrane]
Positive regulators: the process protein tyrosine phosphatase activity
References, PMID: 10655584
Followed by: step 14, cell adhesion mediated by integrin

Step 14. Transport with reaction
FAK (PTK2) {inactive} [cytoplasm] -> FAK (PTK2) {active, O4'-phospho-L-tyrosine at 577} [cell leading edge]
Enzyme or catalyst: Ephrin A1/EPHA2 {active, form 2} [integral to membrane]
References, PMID: 12134157
Followed by: substrate adhesion-dependent cell spreading

Step 15.
RhoA/GDP {inactive} [plasma membrane] + GTP -> GDP + RhoA/GTP {active} [plasma membrane]
Enzyme or catalyst: Ephrin A1/EPHA2 {active, form 2} [integral to membrane]
Where:
  RhoA/GDP {inactive} = complex of GDP, RHOA
  RhoA/GTP {active} = complex of GTP, RHOA
References, PMID: 18198190
Followed by: step 16, substrate adhesion-dependent cell spreading, cell-cell adhesion

Step 16.
RhoA/GTP {active} -> RhoA/GDP {inactive}
Compartment: plasma membrane
Enzyme or catalyst: p190RhoGAP (ARHGAP35) {active, O4'-phospho-L-tyrosine}
References, PMID: 18198190
Followed by: step 15

Step 17. Complex assembly
p52 SHC (SHC1) + Ephrin A1/EPHA2 {active, form 2} [integral to membrane] -> Ephrin A1/EPHA2/p52 SHC {active} [integral to membrane]
Where:
  Ephrin A1/EPHA2/p52 SHC {active} = complex of 2 Ephrin A1 (EFNA1), 2 EPHA2 {O4'-phospho-L-tyrosine at 588, O4'-phospho-L-tyrosine at 594, O4'-phospho-L-tyrosine at 735}, p52 SHC (SHC1)
References, PMID: 12400011
Followed by: step 18

Step 18. Complex assembly
Grb2 + Ephrin A1/EPHA2/p52 SHC {active} [integral to membrane] -> Ephrin A1/EPHA2/p52 SHC/GRB2 {active} [integral to membrane]
Where:
  Ephrin A1/EPHA2/p52 SHC/GRB2 {active} = complex of 2 Ephrin A1 (EFNA1), 2 EPHA2 {O4'-phospho-L-tyrosine at 588, O4'-phospho-L-tyrosine at 594, O4'-phospho-L-tyrosine at 735}, p52 SHC (SHC1), Grb2
References, PMID: 12400011
Followed by: MAPKKK cascade

Step 19. Complex assembly
LMW-PTP (ACP1) + Ephrin A1/EPHA2 {active, form 2} [integral to membrane] -> Ephrin A1/EPHA2/LMW-PTP {active} [integral to membrane]
Where:
  Ephrin A1/EPHA2/LMW-PTP {active} = complex of 2 Ephrin A1 (EFNA1), 2 EPHA2 {O4'-phospho-L-tyrosine at 588, O4'-phospho-L-tyrosine at 594, O4'-phospho-L-tyrosine at 735}, LMW-PTP (ACP1)
References, PMID: 18198190
Followed by: step 20

Step 20.
p190RhoGAP (ARHGAP35) {active, O4'-phospho-L-tyrosine} -> p190RhoGAP (ARHGAP35) {inactive}
Enzyme or catalyst: Ephrin A1/EPHA2/LMW-PTP {active} [integral to membrane]
References, PMID: 18198190

Step 21. Complex assembly
Src + Ephrin A1/EPHA2 {active, form 2} [integral to membrane] -> Ephrin A1/EPHA2/Src {active} [integral to membrane]
Where:
  Ephrin A1/EPHA2/Src {active} = complex of 2 Ephrin A1 (EFNA1), 2 EPHA2 {O4'-phospho-L-tyrosine at 588, O4'-phospho-L-tyrosine at 594, O4'-phospho-L-tyrosine at 735}, Src
References, PMID: 18198190
Followed by: cell-cell adhesion

Step 22.
p130 CAS (BCAR1) -> p130 CAS (BCAR1) {active, O4'-phospho-L-tyrosine} [cell leading edge]
Enzyme or catalyst: Ephrin A1/EPHA2 {active, form 2} [integral to membrane]
References, PMID: 12134157
Followed by: substrate adhesion-dependent cell spreading

Genes (19): ACP1, ARHGAP35, BCAR1, CBL, EFNA1, EPHA2, GRB2, INPPL1, PAK1, PIK3CA, PIK3R1, PTK2, RAC1, RHOA, SHC1, SRC, TIAM1, VAV2, VAV3